Cmas (MGI:MGI:1337124)
GO-CAM causal activity model. Organism: Mus musculus.

Annotated activities:
- Cmas has N-acylneuraminate cytidylyltransferase activity [sequence orthology: PMID 11602804]
- Cmas acts causally upstream of or within CMP-N-acetylneuraminate biosynthetic process [sequence orthology: PMID 11602804]
Other statements:
- Cmas (located in nucleus) [sequence orthology: PMID 11602804]